coproporphyrinogen III
organism not stated, Comparative Toxicogenomics Database, MeSH C028026

Interactions in context:
- ABCB6 protein binds to and affects the transport of coproporphyrinogen III (PMID 17006453)
